Pathway figure: Molecular basis of black spot disease resistance and susceptibility in rose plants
Paper: Engineering resilient roses: molecular insights into biotic and abiotic stress adaptation. Hammad Hussain, et al. Hortic Res. 2026 Mar;13(3). PMC12968139, F3

Caption: Molecular basis of black spot disease resistance and susceptibility in rose plants. Black spot disease caused by A. alternata and M. rosae triggers multiple molecular pathways that determine plant resistance or susceptibility. The figure shows how various TFs and genes respond to pathogen infection through distinct signaling cascades. Key resistance mechanisms include WRKY TFs (RcWRKY40, RcWRKY37) that modulate SA and JA pathways, leading to enhanced cell wall integrity and antioxidant defenses when silenced. Susceptibility pathways involve suppression of defense genes (OPR3, ICS, NPR1) and upregulation of stress-responsive TFs in vulnerable cultivars. The IAA-JA synergy pathway through RoDGL1 and related genes inhibits SA signaling, reducing black spot resistance. RcEXPA8 plays a dual role in both susceptibility and resistance mechanisms. Antioxidant enzymes (MnSOD, Cu/ZnSOD, APX, CAT, and PODs) are elevated in resistant varieties, enhancing ROS scavenging capacity. The integrated pathway demonstrates how molecular responses ultimately determine plant fate against black spot pathogens through complex regulatory networks governing defense signaling, cell wall modification, and oxidative stress management
